Ssrp1: innate immunity interactions
Curated in InnateDB. Organism: Mus musculus.

- Eed interacts with Ssrp1 (physical association). coimmunoprecipitation, stem cell, embryo, PMID 24457600; affinity chromatography technology, PMID 24457600
- Stat4 interacts with Ssrp1 (transcriptional regulation; Ssrp1 dna). chromatin immunoprecipitation array, CD4-positive helper T cell, PMID 19710469